Pathway: chorismate biosynthesis
Organism: Escherichia coli O139:H28 (strain E24377A / ETEC)

Class: Metabolic intermediate biosynthesis

Sub-pathway: chorismate from D-erythrose 4-phosphate and phosphoenolpyruvate
Step 2 of 7: 3-dehydroquinate synthase, gene aroB (EcE24377A_3859), UniProt A7ZSR4, EC 4.2.3.4
  7-phospho-2-dehydro-3-deoxy-D-arabino-heptonate = 3-dehydroquinate + phosphate [RHEA:21968]
  Cofactors: Co(2+), Zn(2+), NAD(+)
  Location: Cytoplasm
  Evidence for the pathway: by sequence model
Step 3 of 7: 3-dehydroquinate dehydratase, gene aroD (EcE24377A_1909), UniProt A7ZMF8, EC 4.2.1.10
  3-dehydroquinate = 3-dehydroshikimate + H2O [RHEA:21096]
  Function: Involved in the third step of the chorismate pathway, which leads to the biosynthesis of aromatic amino acids. Catalyzes the cis-dehydration of 3-dehydroquinate (DHQ) and introduces the first double bond of the aromatic ring to yield 3-dehydroshikimate.
  Evidence for the pathway: by sequence model
Step 4 of 7: Shikimate dehydrogenase (NADP(+)), gene aroE (EcE24377A_3764), UniProt A7ZSH0, EC 1.1.1.25
  shikimate + NADP(+) = 3-dehydroshikimate + NADPH + H(+) [RHEA:17737]
  Function: Involved in the biosynthesis of the chorismate, which leads to the biosynthesis of aromatic amino acids. Catalyzes the reversible NADPH linked reduction of 3-dehydroshikimate (DHSA) to yield shikimate (SA).
  Evidence for the pathway: by sequence model
Step 4 of 7: Quinate/shikimate dehydrogenase, gene ydiB (EcE24377A_1908), UniProt A7ZMF7, EC 1.1.1.282
  L-quinate + NAD(+) = 3-dehydroquinate + NADH + H(+) [RHEA:22364]
  L-quinate + NADP(+) = 3-dehydroquinate + NADPH + H(+) [RHEA:18425]
  shikimate + NADP(+) = 3-dehydroshikimate + NADPH + H(+) [RHEA:17737]
  shikimate + NAD(+) = 3-dehydroshikimate + NADH + H(+) [RHEA:17741]
  Function: The actual biological function of YdiB remains unclear, nor is it known whether 3-dehydroshikimate or quinate represents the natural substrate. Catalyzes the reversible NAD-dependent reduction of both 3-dehydroshikimate (DHSA) and 3-dehydroquinate to yield shikimate (SA) and quinate, respectively. It can use both NAD or NADP for catalysis, however it has higher catalytic efficiency with NAD.
  Evidence for the pathway: by sequence model
Step 5 of 7: Shikimate kinase 1, gene aroK (EcE24377A_3860), UniProt A7ZSR5, EC 2.7.1.71
  shikimate + ATP = 3-phosphoshikimate + ADP + H(+) [RHEA:13121]
  Cofactors: Mg(2+)
  Location: Cytoplasm
  Evidence for the pathway: by sequence model
Step 5 of 7: Shikimate kinase 2, gene aroL (EcE24377A_0415), UniProt A7ZID7, EC 2.7.1.71
  shikimate + ATP = 3-phosphoshikimate + ADP + H(+) [RHEA:13121]
  Cofactors: Mg(2+)
  Location: Cytoplasm
  Function: Catalyzes the specific phosphorylation of the 3-hydroxyl group of shikimic acid using ATP as a cosubstrate.
  Evidence for the pathway: by sequence model
Step 6 of 7: 3-phosphoshikimate 1-carboxyvinyltransferase, gene aroA (EcE24377A_1005), UniProt A7ZJZ7, EC 2.5.1.19
  3-phosphoshikimate + phosphoenolpyruvate => 5-O-(1-carboxyvinyl)-3-phosphoshikimate + phosphate [RHEA:21256]
  Location: Cytoplasm
  Function: Catalyzes the transfer of the enolpyruvyl moiety of phosphoenolpyruvate (PEP) to the 5-hydroxyl of shikimate-3-phosphate (S3P) to produce enolpyruvyl shikimate-3-phosphate and inorganic phosphate.
  Evidence for the pathway: by sequence model
Step 7 of 7: Chorismate synthase, gene aroC (EcE24377A_2624), UniProt A7ZPE5, EC 4.2.3.5
  5-O-(1-carboxyvinyl)-3-phosphoshikimate = chorismate + phosphate [RHEA:21020]
  Cofactors: FMNH2
  Function: Catalyzes the anti-1,4-elimination of the C-3 phosphate and the C-6 proR hydrogen from 5-enolpyruvylshikimate-3-phosphate (EPSP) to yield chorismate, which is the branch point compound that serves as the starting substrate for the three terminal pathways of aromatic amino acid biosynthesis. This reaction introduces a second double bond into the aromatic ring system.
  Evidence for the pathway: by sequence model
